Rab11fip3 (MGI:MGI:2444431)
Organism: Mus musculus
Type: Gene Ontology causal activity model

Annotated activities:
- Rab11fip3 acts causally upstream of or within protein localization to cilium (occurs in kidney collecting duct cell; input Rho) [PMID 25673879]
- Rab11fip3 has protein binding [PMID 15883036]
Other statements:
- Rab11fip3 (located in membrane) [PMID 15883036]